neoechinulin A + dimethylallyl diphosphate = isoechinulin A + diphosphate
Rhea reaction RHEA:73795

Left side:
- neoechinulin A: CHEBI:193004; formula C19H21N3O2, charge 0; SMILES C=CC(C)(C)c1[nH]c2ccccc2c1/C=C1/NC(=O)[C@H](C)NC1=O
- dimethylallyl diphosphate [prenyl diphosphate(3−)]: CHEBI:57623; formula C5H9O7P2, charge -3; SMILES CC(C)=CCOP(=O)([O-])OP(=O)([O-])[O-]
Right side:
- isoechinulin A: CHEBI:193010; formula C24H29N3O2, charge 0; SMILES C=CC(C)(C)c1[nH]c2ccc(CC=C(C)C)cc2c1/C=C1/NC(=O)[C@H](C)NC1=O
- diphosphate [diphosphate(3−)]: CHEBI:33019; formula HO7P2, charge -3; SMILES O=P([O-])([O-])OP(=O)([O-])O
Reaction SMILES (left to right): C=CC(C)(C)C1=C(/C=C2/NC(=O)[C@H](C)NC2=O)C2=CC=CC=C2N1.CC(C)=CCOP(=O)([O-])OP(=O)([O-])[O-]>>C=CC(C)(C)C1=C(/C=C2/NC(=O)[C@H](C)NC2=O)C2=CC(CC=C(C)C)=CC=C2N1.O=P([O-])([O-])OP(=O)([O-])O
Status: approved, chemically balanced.

Enzymes curated in Swiss-Prot (3 proteins, 3 organisms):
- Aspergillus ruber (Eurotium rubrum): echPT2, Echinulin prenyltransferase 2 (A0A2D1VNM2; physiological direction left-to-right; experimental; PMID:29072465, PMID:33381959)
- Aspergillus ruber (strain CBS 135680): echPT2, Echinulin prenyltransferase 2 (A0A017SPL2; physiological direction left-to-right; experimental; PMID:29072465, PMID:33381959)
- Aspergillus cristatus (Chinese Fuzhuan brick tea-fermentation fungus) (Eurotium cristatum): criF, Prenyltransferase criF (A0A1E3B0S1; physiological direction left-to-right; by similarity)

Literature: PMID:33381959
